FUBP3
Organism: Homo sapiens
Identifier: Q96I24
Protein name: Far upstream element-binding protein 3

Regulation collected from pathway and interaction resources:
1. ATM (Serine-protein kinase ATM) acts on FUBP3 [SPIKE; PMID 17525332]
2. Binding partners, no direction known: QKI [HPRD, IntAct, SPIKE; PMID 16713569, 25416956]

Intercellular roles and location: intracellular